5-hydroxytryptamine receptor 6 (HTR6, UniProt P50406)

Organism: Homo sapiens

Function:
This is one of the several different receptors for 5- hydroxytryptamine (serotonin), a biogenic hormone that functions as a neurotransmitter, a hormone, and a mitogen. The activity of this receptor is mediated by G proteins that stimulate adenylate cyclase. It has a high affinity for tricyclic psychotropic drugs

Transport:
Serotonin: Extracellular Space => Cytosol; transporter in Brain, Cell Membrane

Reactions it takes part in:
5-hydroxytryptamine receptor 6 + Guanosine triphosphate => 5-hydroxytryptamine receptor 6 + Guanosine diphosphate + Guanine nucleotide-binding protein gamma-beta + Guanine nucleotide-binding protein alpha; catalysed by Guanine nucleotide-binding protein alpha-beta-gamma